Organism: Saccharomyces cerevisiae S288C
EC: 1.8.4.12
General function: Involved in peptide-methionine-(S)-S-oxide reductase activity

Metabolites:
L-Methionine

Gene Ontology:
Function: oxidoreductase activity, acting on a sulfur group of donors; oxidoreductase activity, acting on a sulfur group of donors, disulfide as acceptor; peptide-methionine-(S)-S-oxide reductase activity; catalytic activity; oxidoreductase activity
Process: metabolic process; oxidation reduction

References:
PMID 1574125, PMID 14562106

Protein: Uncharacterized protein YCL033C (MXR2, YCL033C, UniProt P25566)